Pathway figure: Construction of DEmiRNA-mRNA expression regulatory network based on JAK-STAT signaling pathway and phagosome
Paper: Transcriptomic Characterization of miRNAs in Apis cerana Larvae Responding to Ascosphaera apis Infection. Yuxuan Song, et al. Genes (Basel). 2025 Feb;16(2). PMC11855511, F8
Possible Homo sapiens genes, matched automatically to the figure's text: XM, OAT, XK

Caption: Construction of DEmiRNA-mRNA expression regulatory network based on JAK-STAT signaling pathway and phagosome. (A) DEmiRNA-mRNA expression regulatory network on JAK-STAT signaling pathway in AcCK1 vs. AcT1 group. (B) DEmiRNA-mRNA expression regulatory network on JAK-STAT signaling pathway in AcCK2 vs. AcT2 group. (C) DEmiRNA-mRNA expression regulatory network on JAK-STAT signaling pathway in AcCK3 vs. AcT3 group. (D) DEmiRNA-mRNA expression regulatory network on phagosome in AcCK1 vs. AcT1 group. (E) DEmiRNA-mRNA expression regulatory network on phagosome in AcCK2 vs. AcT2 group. (F) DEmiRNA-mRNA expression regulatory network on phagosome in AcCK3 vs. AcT3 group
